Reaction: bilirubin IXalpha bis-beta-D-glucuronoside [side 1] = bilirubin IXalpha bis-beta-D-glucuronoside [side 2]
Mass and charge balanced. Transport between compartments.
Compounds:
- bilirubin IXalpha bis-beta-D-glucuronoside (MNXM1104084; chebi:58471), C45H50N4O18, charge -2, SMILES C=CC1=C(C)/C(=C\C2=C(C)C(CCC(=O)O[C@@H]3O[C@H](C(=O)[O-])[C@@H](O)[C@H](O)[C@H]3O)=C(CC3=C(CCC(=O)O[C@@H]4O[C@H](C(=O)[O-])[C@@H](O)[C@H](O)[C@H]4O)C(C)=C(/C=C4/NC(=O)C(C)=C4C=C)N3)N2)NC1=O

The same reaction in each source database:
- BiGG: Bilirubin beta-diglucuronide [endoplasmic reticulum] = Bilirubin beta-diglucuronide [cytosol]
- BiGG: Bilirubin beta-diglucuronide [model boundary] = Bilirubin beta-diglucuronide [extracellular]
- BiGG: Bilirubin beta-diglucuronide [cytosol] = Bilirubin beta-diglucuronide [extracellular]
- Rhea: bilirubin IXalpha bis-beta-D-glucuronoside(out) = bilirubin IXalpha bis-beta-D-glucuronoside(in)
- VMH: bis(beta-glucosyluronate)bilirubin [cytosol] => bis(beta-glucosyluronate)bilirubin [endoplasmic reticulum]
- VMH: bis(beta-glucosyluronate)bilirubin [extracellular] => bis(beta-glucosyluronate)bilirubin [cytosol]

Names: Glucuronidated compound transport; Bilirubin beta-diglucuronide exchange; Organic anion transporter 5 Utilized transport

Source identifiers: BiGG BILDGLCURtr, BiGG EX_bildglcur_e, BiGG r2344, Rhea 72795, VMH BILDGLCURtr, VMH r2344
MetaNetX MNXR96253
